RHEA:67040: (3R)-[(10S)-11-epoxyfarnesyl]-2,3,5-trimethyl-6-oxido-4-oxocyclohexa-1,5-diene-1-carboxylate + H(+) = asnovolin H

Left side:
- (3R)-[(10S)-11-epoxyfarnesyl]-2,3,5-trimethyl-6-oxido-4-oxocyclohexa-1,5-diene-1-carboxylate: CHEBI:167682; formula C25H34O5, charge -2; SMILES CC1=C([O-])C(C(=O)[O-])=C(C)[C@@](C)(C/C=C(\C)CC/C=C(\C)CC[C@@H]2OC2(C)C)C1=O
- H(+) [hydron]: CHEBI:15378; formula H, charge 1; SMILES [H+]
Right side:
- asnovolin H [asnovolin H(1−)]: CHEBI:156465; formula C25H35O5, charge -1; SMILES CC1=C2O[C@@]3(C[C@]2(C)C(C)=C(C(=O)[O-])C1=O)[C@@H](C)CC[C@H]1C(C)(C)[C@@H](O)CC[C@@]13C
Reaction SMILES (left to right): CC1=C([O-])C(C(=O)[O-])=C(C)[C@@](C)(C/C=C(\C)CC/C=C(\C)CC[C@@H]2OC2(C)C)C1=O.[H+]>>[H][C@@]12CC[C@H](C)[C@@]3(C[C@]4(C)C(C)=C(C(=O)[O-])C(=O)C(C)=C4O3)[C@@]1(C)CC[C@H](O)C2(C)C
Status: approved, chemically balanced.

Enzymes curated in Swiss-Prot (1 proteins, 1 organisms):
- Aspergillus novofumigatus (strain IBT 16806): nvfL, Asnovolin H synthase nvfL (A0A2I1BT01; physiological direction left-to-right; experimental; PMID:29968715)

Literature: PMID:29968715
